MNXR203335: reaction in the MetaNetX namespace

Reaction: a ribonucleoside 3'-phosphate-2'-3'-cyclophospho-GMP + H2O = a ribonucleoside 3'-phosphate + 2',3'-cyclophospho-GMP
Not balanced or not checked.

The same reaction in each source database:
- Rhea 81319: a ribonucleoside 3'-phosphate-2'-3'-cyclophospho-GMP + H2O = a ribonucleoside 3'-phosphate + 2',3'-cyclophospho-GMP + H(+)
